cep162 (ZFIN:ZDB-GENE-100922-266)
GO-CAM causal activity model. Organism: Danio rerio.

Annotated activities:
- cep162 acts causally upstream of or within heart looping [PMID 23644468]
- cep162 acts causally upstream of or within cilium assembly [PMID 23644468]